# L-alanine---[L-alanyl-carrier protein] ligase
KEGG ortholog K25233
Symbol: ambB
EC: 6.2.1.67

Functional classification
* KEGG Orthology (KO) > Brite Hierarchies > Protein families: metabolism > Polyketide biosynthesis proteins
* Enzymes > 6. Ligases > 6.2  Forming carbon-sulfur bonds > 6.2.1  Acid-thiol ligases > 6.2.1.67  L-alanine---[L-alanyl-carrier protein] ligase
* Polyketide biosynthesis proteins > Nonribosomal peptide synthetase (NRPS) > Linear NRPS > L-2-amino-4-methoxy-trans-3-butenoic acid synthetase

Genes in model organisms
* Pseudomonas aeruginosa PAO1: ambB

Cross-references
* COG: COG1020

References
* Rojas Murcia N et al. The Pseudomonas aeruginosa antimetabolite L -2-amino-4-methoxy-trans-3-butenoic acid (AMB) is made from glutamate and two alanine residues via a thiotemplate-linked tripeptide precursor. Front Microbiol 6:170 (2015) doi:10.3389/fmicb.2015.00170
